One subsystem of OptFlux repository model iCyc792, a genome-scale metabolic model of an organism that the file does not name: 18 reactions and 22 genes.
The model file names no subsystems; reactions are grouped by the subsystem or pathway that their identifiers have in BiGG, VMH, KEGG or MetaCyc, so a group may be only a fragment of its pathway.

1. L-Alanine:NAD+ oxidoreductase (deaminating), EC 1.4.1.1
   H2O + NAD + L-Alanine <=> NH3 + NADH + Pyruvate + H+  (cytosol)
   Genes: PCC7424_4283

2. L-Alanine:glyoxylate aminotransferase, EC 2.6.1.44
   L-Alanine + Glyoxalate <=> Pyruvate + Glycine  (cytosol)
   Genes: PCC7424_5094

3. 1-pyrroline-5-carboxylate dehydrogenase, EC 1.5.1.12
   2 H2O + NAD + 1-Pyrroline-5-carboxylate => L-Glutamate + NADH + H+  (cytosol)
   Genes: PCC7424_1002

4. L-Aspartate:2-oxoglutarate aminotransferase, EC 2.6.1.1
   2-Oxoglutarate + L-Aspartate <=> L-Glutamate + Oxaloacetate  (cytosol)
   Genes: PCC7424_0436 or PCC7424_4784

5. L-Glutamate:ammonia ligase (ADP-forming), EC 6.3.1.2
   L-Glutamate + NH3 + ATP => H+ + ADP + L-Glutamine + Phosphate  (cytosol)
   Genes: PCC7424_2203

6. L-aspartate:L-glutamine amido-ligase (AMP-forming), EC 6.3.5.4
   L-Aspartate + H2O + ATP + L-Glutamine => L-Glutamate + H+ + PPi + AMP + L-Asparagine  (cytosol)
   Genes: PCC7424_5791

7. L-Glutamate:NADP+ oxidoreductase (deaminating), EC 1.4.1.4
   L-Glutamate + H2O + NADP <=> 2-Oxoglutarate + NH3 + H+ + NADPH  (cytosol)
   Genes: PCC7424_1597

8. L-Glutamate:NADP+ oxidoreductase (transaminating), EC 1.4.1.13
   2-Oxoglutarate + H+ + L-Glutamine + NADPH => 2 L-Glutamate + NADP  (cytosol)
   Genes: (PCC7424_1481 or PCC7424_3654) and (PCC7424_3656)

9. L-Glutamate 1-carboxy-lyase, EC 4.1.1.19
   L-Glutamate + H+ => CO2 + GABA  (cytosol)
   Genes: PCC7424_4038

10. L-asparaginase, EC 3.5.1.1
   H2O + L-Asparagine => L-Aspartate + NH3  (cytosol)
   Genes: PCC7424_1785 or PCC7424_3544

11. L-Aspartic acid:oxygen oxidoreductase (deaminating), EC 1.4.3.16
   L-Aspartate + H2O + O2 => Oxaloacetate + NH3 + H2O2  (cytosol)
   Genes: PCC7424_0392

12. L-Citrulline:L-aspartate ligase (AMP-forming), EC 6.3.4.5
   L-Aspartate + ATP + Citrulline => H+ + PPi + AMP + L-Argininosuccinate  (cytosol)
   Genes: PCC7424_0369

13. N-(L-Argininosuccinate) arginie-lyase, EC 4.3.2.1
   L-Argininosuccinate <=> L-Arginine + Fumarate  (cytosol)
   Genes: PCC7424_2889

14. N-Acetyl-L-aspartate amidohydrolase, EC 3.5.1.15
   H2O + N-Acetyl-L-aspartate <=> L-Aspartate + Acetate  (cytosol)
   Genes: PCC7424_3769

15. L-Glutamine:D-fructose-6-phosphate aminotransferase (hexose, EC 2.6.1.16
   L-Glutamine + D-fructose-6-phosphate => L-Glutamate + D-Glucosamine phosphate  (cytosol)
   Genes: PCC7424_2328

16. glutaminase, EC 3.5.1.2
   H2O + L-Glutamine => L-Glutamate + NH3  (cytosol)
   Genes: PCC7424_0451 or PCC7424_1640

17. 1-pyrroline-5-carboxylate dehydrogenase (NADP), EC 1.5.1.12
   2 H2O + NADP + 1-Pyrroline-5-carboxylate => L-Glutamate + H+ + NADPH  (cytosol)
   Genes: PCC7424_1002

18. Succinate-semialdehyde:NADP+ oxidoreductase, EC 1.2.1.16
   H2O + NADP + 4-Oxobutanoate => 2 H+ + NADPH + Succinate  (cytosol)
   Genes: PCC7424_2737

Subsystem: Alanine, aspartate and glutamate metabolism